MNXR134698: R06634

Reaction: pyridoxal 5'-phosphate (MNXM161) + (S)-3,5-dihydroxyphenylglycine (MNXM9962) = pyridoxamine 5'-phosphate (MNXM366) + 2-(3,5-dihydroxyphenyl)-2-oxoacetate (MNXM6777)
Mass and charge balanced.

The same reaction in each source database:
- ModelSEED rxn04483 (R06634): Pyridoxamine phosphate + 3,5-Dihydroxyphenylglyoxylate = Pyridoxal phosphate + 3,5-Dihydroxy-phenylglycine
